Benson2008_Arrhythmogenesis_Mcell (BioModels MODEL1006230087)

Publication: PMID 17915298

This a model from the article:
The canine virtual ventricular wall: a platform for dissecting pharmacological effects on propagation and arrhythmogenesis.
Benson AP, Aslanidi OV, Zhang H, Holden AV. Prog Biophys Mol Biol 2008 Jan-Apr;96(1-3):187-208 17915298 ,
Abstract:
We have constructed computational models of canine ventricular cells and tissues, ultimately combining detailed tissue architecture and heterogeneous transmural electrophysiology. The heterogeneity is introduced by modifying the Hund-Rudy canine cell model in order to reproduce experimentally reported electrophysiological properties of endocardial, midmyocardial (M) and epicardial cells. These models are validated against experimental data for individual ionic current and action potential characteristics, and their rate dependencies. 1D and 3D heterogeneous virtual tissues are constructed, with detailed tissue architecture (anisotropy and orthotropy, due to fibre orientation and sheet structure) of the left ventricular wall wedge extracted from a diffusion tensor imaging data set. The models are used to study the effects of tissue heterogeneity and class III drugs on transmural propagation and tissue vulnerability to re-entry. We have determined relationships between the transmural dispersion of action potential duration (APD) and the vulnerable window in the 1D virtual ventricular wall, and demonstrated how changes in the transmural heterogeneity, and hence tissue vulnerability, can lead to generation of re-entry in the 3D ventricular wedge. Two class III drugs with opposite qualitative effects on transmural APD heterogeneity are considered: d-sotalol that increases transmural APD dispersion, and amiodarone that decreases it. Simulations with the 1D virtual ventricular wall show that under d-sotalol conditions the vulnerable window is substantially wider compared to amiodarone conditions, primarily in the epicardial region where unidirectional conduction block persists until the adjacent M cells are fully repolarised. Further simulations with the 3D ventricular wedge have shown that ectopic stimulation of the epicardial region results in generation of sustained re-entry under d-sotalol conditions, but not under amiodarone conditions or in control. Again, APD increase in M cells was identified as the major contributor to tissue vulnerability--re-entry was initiated primarily due to ectopic excitation propagating around the unidirectional conduction block in the M cell region. This suggests an electrophysiological mechanism for the anti- and proarrhythmic effects of the class III drugs: the relative safety of amiodarone in comparison to d-sotalol can be explained by relatively low transmural APD dispersion, and hence, a narrow vulnerable window and low probability of re-entry in the tissue.
This model was taken from the CellML repository and automatically converted to SBML.
The original model was: Benson AP, Aslanidi OV, Zhang H, Holden AV. (2008) - version=1.0
The original CellML model was created by:
Catherine Lloyd
The University of Auckland


Rules and equations
- d(V)/dt = -(naiont + kiont + caiont + clont)
- d(H)/dt = ah * (1 - H) - bh * H
- d(m)/dt = am * (1 - m) - bm * m
- d(J)/dt = aj * (1 - J) - bj * J
- d(d)/dt = (dss - d) / taud
- d(dp)/dt = (dpss - dp) / 10
- d(f)/dt = (fss - f) / tauf
- d(f2)/dt = (f2ss - f2) / tauf2
- d(fca)/dt = (fcass - fca) / taufca
- d(fca2)/dt = (fca2ss - fca2) / taufca2
- d(xr)/dt = (xrss - xr) / tauxr
- d(xs1)/dt = (xss - xs1) / tauxs
- d(xs2)/dt = (xss - xs2) / tauxs / 2
- d(ydv)/dt = ay * (1 - ydv) - by * ydv
- d(ydv2)/dt = ay2 * (1 - ydv2) - by2 * ydv2
- d(zdv)/dt = ay3 * (1 - zdv) - by3 * zdv
- d(AA)/dt = (AAss - AA) / 1
- d(mL)/dt = amL * (1 - mL) - bmL * mL
- d(hL)/dt = (hLss - hL) / 600
- d(ro)/dt = (ross - ro) / 3
- d(ri)/dt = (riss - ri) / tauri
- d(CaMKtrap)/dt = 0.05 * CaMKactive * (CaMKactive - CaMKtrap) - 6.8 * CaMKtrap
- d(Na_i)/dt = (-naiont) * AF / vmyo + CTNaCl
- d(K_i)/dt = (-kiont) * AF / vmyo + CTKCl
- d(Cl_i)/dt = clont * AF / vmyo + CTNaCl + CTKCl
- d(Ca_i)/dt = bmyo * ((-(ICab + IpCa - 2 * INaCa)) * AF / (vmyo * 2) + (ileak - iup) * vnsr / vmyo + idiff * vss / vmyo)
- d(Ca_ss)/dt = bss * ((-ICaL) * AF / (vss * 2) + irelcicr * vjsr / vss - idiff)
- d(Ca_nsr)/dt = iup - itr * vjsr / vnsr - ileak
- d(Ca_jsr)/dt = bcsqn * (itr - irelcicr)
- vcell = 1000 * pi * a * a * l
- ageo = 2 * pi * a * a + 2 * pi * a * l
- Acap = ageo * 2
- vmyo = vcell * 0.68
- vmito = vcell * 0.26
- vsr = vcell * 0.06
- vnsr = vcell * 0.0552
- vjsr = vcell * 0.0048
- vss = vcell * 0.02
- AF = Acap / F
- past = floor(time_Environment / stim_period) * stim_period
- i_Stim = {stim_amplitude if time_Environment - past >= stim_offset and time_Environment - past <= stim_offset + stim_duration; otherwise 0}
- GNa = {11.5 if tissue = 0; otherwise 4 * 11.5}
- gNa = GNa * m * m * m * H * J
- ah = {0 if V >= -40; otherwise 0.135 * exp((80 + V) / (-6.8))}
- aj = {0 if V >= -40; otherwise ((-1.2714) * exp(0.2444 * V) - 3.474 * exp((-0.04391) * V)) * 1 * (V + 37.78) / (1 + exp(0.311 * (V + 79.23)))}
- bh = {1 / (0.13 * (1 + exp((V + 10.66) / (-11.1)))) if V >= -40; otherwise 3.56 * exp(0.079 * V) + 3.1 * exp(0.35 * V)}
- bj = {0.3 * exp((-2.535) * V) / (1 + exp((-0.1) * (V + 32))) if V >= -40; otherwise 0.1212 * exp((-0.01052) * V) / (1 + exp((-0.1378) * (V + 40.14)))}
- am = 0.32 * 1 * (V + 47.13) / (1 - exp((-0.1) * (V + 47.13)))
- bm = 0.08 * exp((-V) / 11)
- ibarca = pca * 4 * (V - 15) * F * FonRT * (gacai * Ca_ss * exp(2 * (V - 15) * FonRT) - gacao * Ca_o) / (exp(2 * (V - 15) * FonRT) - 1)
- ICaL = {d^dp * f * f2 * fca * fca2 * ibarca if tissue = 0; otherwise d * f * f2 * fca * fca2 * ibarca}
- dss = 1 / (1 + exp((-(V - 4)) / 6.74))
- taud = 0.59 + 0.8 * exp(0.052 * (V + 13)) / (1 + exp(0.132 * (V + 13)))
- fss = 0.7 / (1 + exp((V + 17.12) / 7)) + 0.3
- f2ss = 0.77 / (1 + exp((V + 17.12) / 7)) + 0.23
- tauf = 1 / (0.2411 * exp(-(0.045 * (V - 9.6914))^2) + 0.0529)
- tauf2 = 1 / (0.0423 * exp(-(0.059 * (V - 18.5726))^2) + 0.0054)
- dpss = 9 - 8 / (1 + exp((-(V + 65)) / 3.4))
- fcass = 0.3 / (1 - ICaL / 0.05) + 0.55 / (1 + Ca_ss / 0.003) + 0.15
- fca2ss = 1 / (1 - ICaL / 0.01)
- taufca2 = 300 / (1 + exp((-ICaL - 0.175) / 0.04)) + 125
- gkr = 0.0138542 * sqrt(K_o / 5.4)
- r = 1 / (1 + exp((V + 10) / 15.4))
- xrss = 1 / (1 + exp((-(V + 10.085)) / 4.25))
- tauxr = 1 / (6 * (V - 1.7384) / (1 - exp((-0.136) * (V - 1.7384))) + 3 * (V + 38.3608) / (exp(0.1522 * (V + 38.3608)) - 1))
- gks = 0.0074692 * (1 + 0.6 / (1 + (3.8 / Ca_i)^1.4))
- xss = 1 / (1 + exp((-(V - 10.5)) / 24.7))
- tauxs = 1 / (7.61 * (V + 44.6) / (1 - exp((-9.97) * (V + 44.6))) + 3.6 * (V - 0.55) / (exp(0.128 * (V - 0.55)) - 1))
- rv = exp(V / 300)
- ay = 25 * exp((V - 40) / 25) / (1 + exp((V - 40) / 25))
- by = 25 * exp((-(V + 90)) / 25) / (1 + exp((-(V + 90)) / 25))
- ay2 = 0.03 / (1 + exp((V + 60) / 5))
- by2 = 0.2 * exp((V + 25) / 5) / (1 + exp((V + 25) / 5))
- ay3 = 0.00225 / (1 + exp((V + 60) / 5))
- by3 = 0.1 * exp((V + 25) / 5) / (1 + exp((V + 25) / 5))
- Ito = gitodv * ydv^3 * ydv2 * zdv * rv * (V - EK)
- sigma = (exp(Na_o / 67.3) - 1) / 7
- fnak = 1 / (1 + 0.1245 * exp((-0.1) * V * FonRT) + 0.0365 * sigma * exp((-V) * FonRT))
- INaK = ibarnak * fnak * 1 / (1 + (kmnai / Na_i)^2) * K_o / (K_o + kmko)
- ca_i_NaCa = 1.5 * Ca_i
- allo = 1 / (1 + (KmCa / ca_i_NaCa)^2)
- num = Na_i^3 * Ca_o * exp(eta * V * FonRT) - Na_o^3 * ca_i_NaCa * exp((eta - 1) * V * FonRT)
- denom1 = 1 + ksat * exp((eta - 1) * V * FonRT)
- denom2 = KmCao * Na_i^3 + KmNao^3 * ca_i_NaCa + KmNai^3 * Ca_o * (1 + ca_i_NaCa / KmCai)
- denom3 = KmCai * Na_o^3 * (1 + (Na_i / KmNai)^3) + Na_i^3 * Ca_o + Na_o^3 * ca_i_NaCa
- INaCa = NCXmax * allo * num / (denom1 * (denom2 + denom3))
- IKp = 0.00276 * (V - EK) / (1 + exp((7.488 - V) / 5.98))
- IpCa = ibarpca * Ca_i / (kmpca + Ca_i)
- ICab = 1.99508 * 4 * V * F * FonRT * (Ca_i * exp(2 * V * FonRT) - 0.341 * Ca_o) / (exp(2 * V * FonRT) - 1)
- Ito2_max = PCl * V * F * FonRT * (Cl_i - Cl_o * exp(V * FonRT)) / (1 - exp(V * FonRT))
- AAss = 1 / (1 + Kmto2 / Ca_ss)
- Ito2 = Ito2_max * AA
- IClb = GClb * (V - ECl)
- INal = GNaL * mL^3 * hL * (V - ENa)
- caiont = ICaL + ICab + IpCa - 2 * INaCa
- naiont = INa + 3 * INaCa + 3 * INaK + INal
- kiont = IKr + IKs + IK1 + IKp - 2 * INaK + Ito + 0.5 * i_Stim
- clont = IClb + Ito2 + 0.5 * i_Stim
- amL = 0.32 * 1 * (V + 47.13) / (1 - exp((-0.1) * (V + 47.13)))
- bmL = 0.08 * exp((-V) / 11)
- hLss = 1 / (1 + exp((V + 91) / 6.1))
- ENa = ln(Na_o / Na_i) / FonRT
- EK = ln(K_o / K_i) / FonRT
- ak1 = 1.02 / (1 + exp(0.2385 * (V - EK - 59.215)))
- bk1 = (0.49124 * exp(0.08032 * (V - EK + 5.476)) + 1 * exp(0.06175 * (V - EK - 594.31))) / (1 + exp((-0.5143) * (V - EK + 4.753)))
- IK1 = 0.5 * sqrt(K_o / 5.4) * ak1 / (ak1 + bk1) * (V - EK)
- EKs = ln((K_o + prnak * Na_o) / (K_i + prnak * Na_i)) / FonRT
- IKr = gkr * xr * r * (V - EK)
- IKs = gks * xs1 * xs2 * (V - EKs)
- ECl = (-ln(Cl_o / Cl_i)) / FonRT
- CaMKbound = CaMK0 * (1 - CaMKtrap) / (1 + Km / Ca_ss)
- CaMKactive = CaMKbound + CaMKtrap
- INa = gNa * (V - ENa)
- taufca = 10 * CaMKactive / (0.15 + CaMKactive) + 1 / (1 + Ca_ss / 0.003) + 0.5
- Grel = 3000 * vg
- vg = {1 / (1 + exp((ibarca + 13) / 5)) if tissue = 0; otherwise 1}
- cafac = 1 / (1 + exp((ICaL + 0.05) / 0.015))
- dro_inf = Ca_jsr^1.9 / (Ca_jsr^1.9 + (49.28 * Ca_ss / (Ca_ss + 0.0028))^1.9)
- dtau_rel = dtau_rel_max * CaMKactive / (KmCaMK + CaMKactive)
- ross = dro_inf / ((1 / ICaL)^2 + 1)
- riss = 1 / (1 + exp((Ca_ss - 4 + 0.002 * cafac) / 2.5))
- tauri = 3 + dtau_rel + (350 - dtau_rel) / (1 + exp((Ca_ss - 0.003 + 0.003 * cafac) / 2))
- irelcicr = Grel * ro * ri * (Ca_jsr - Ca_ss)
- dKmPLB = dKmPLBmax * CaMKactive / (KmCaMK + CaMKactive)
- dJup = dJupmax * CaMKactive / (KmCaMK + CaMKactive)
- iup = (dJup + 1) * iupmax * Ca_i / (Ca_i + Kmup - dKmPLB)
- ileak = iupmax * Ca_nsr / nsrmax
- idiff = (Ca_ss - Ca_i) / 0.2
- itr = (Ca_nsr - Ca_jsr) / 120
- CTNaCl = CTNaClmax * (ENa - ECl)^4 / ((ENa - ECl)^4 + 87.8251^4)
- CTKCl = CTKClmax * (EK - ECl) / (EK - ECl + 87.8251)
- bcsqn = 1 / (1 + kmcsqn * csqnbar / (Ca_jsr + kmcsqn)^2)
- bmyo = 1 / (1 + cbar * kmc / (Ca_i + kmc)^2 + kmt * tbar / (Ca_i + kmt)^2)
- bss = 1 / (1 + BSRmax * KmBSR / (KmBSR + Ca_ss)^2 + BSLmax * KmBSL / (KmBSL + Ca_ss)^2)

Parameters
time_Environment (time); F = 96485; K_o = 5.4; Ca_o = 1.8; Na_o = 140; Cl_o = 100; FonRT = 0.0374359; tissue = 0; V = -85.7818; l = 0.01; a = 0.0011; stim_offset = 0
stim_period = 1000; stim_duration = 3; stim_amplitude = -20; H = 0.987318; m = 0.00135654; J = 0.991925; d = 1.64013e-06; dp = 8.98231; f = 0.999962; fca = 0.978366; fca2 = 0.893053; f2 = 0.992235
pca = 0.000243; gacai = 1; gacao = 0.341; xr = 7.24074e-06; xs1 = 0.0198831; xs2 = 0.0198907; gitodv = 0.1805; ydv = 0.0139708; ydv2 = 0.999965; zdv = 0.829206; kmnai = 10; kmko = 1.5
ibarnak = 0.61875; KmCa = 0.000125; NCXmax = 5.85; ksat = 0.27; eta = 0.35; KmNai = 12.3; KmNao = 87.5; KmCai = 0.0036; KmCao = 1.3; ibarpca = 0.0575; kmpca = 0.0005; PCl = 4e-07
AA = 0.000816605; Kmto2 = 0.1502; GClb = 0.000225; GNaL = 0.0065; mL = 0.00135654; hL = 0.261307; prnak = 0.01833; dtau_rel_max = 10; CaMK0 = 0.05; Km = 0.0015; KmCaMK = 0.15; CaMKtrap = 0.0211237
ro = 0; ri = 0.862667; dKmPLBmax = 0.00017; dJupmax = 0.75; iupmax = 0.004375; Kmup = 0.00092; nsrmax = 15; Na_i = 12.9724; CTNaClmax = 9.8443e-06; K_i = 135.47; CTKClmax = 7.0756e-06; Cl_i = 15.5921
Ca_i = 0.000121317; Ca_jsr = 1.73758; Ca_nsr = 1.83282; Ca_ss = 0.000122713; kmt = 0.0005; kmc = 0.00238; tbar = 0.07; cbar = 0.05; kmcsqn = 0.8; csqnbar = 10; BSRmax = 0.047; KmBSR = 0.00087
BSLmax = 1.124; KmBSL = 0.0087